Organism: Homo sapiens

Complexes listed under this subunit:
1. ClpXP complex: CLPX x2, [this subunit] x14 [CORUM, Compleat, ComplexPortal; PMID 16115876, 14755292, 15522782, 31056398; PDB:6h23]
2. [this subunit] complex, heptameric: [this subunit] x7 [CORUM, PDB; PMID 16115876; PDB:7wh5, PDB:7uvm, PDB:6dl7, PDB:7vp9, PDB:6h23, PDB:8hgk, PDB:8w7c, PDB:9dkv]

Subunit: CLPP